The Salmonella Phage Siskin Spaniin (SPSS) Family (TC 1.M.17)
============================================================

Transporter Classification Database family. Class 1: Channels/Pores; subclass 1.M: .

The Salmonella Phage Siskin Spaniin (SPSS) Family

This family of spanins has not been experimentally verified and therefore is a tentative assignment. However, a new Casjensviridae bacteriophage has been isolated from hospital sewage for inactivation of biofilms of carbapenem resistant Klebsiella pneumoniae clinical isolates (Chakraborty et al. 2024).

Bacteriophage Siskin is a member of the χ-like siphovirus phage cluster that infects Salmonella enterica serovar Typhimurium strain LT2. O'Leary et al. 2019 reported the complete 58,476-bp sequence of the Siskin genome, provided confirmation of its genomic termini, and described a potentially new class of Rz-like spanins found in the lysis cassette. Several homologs have been assigned the function of spanins.